Possible Homo sapiens genes, matched automatically to the figure's text: IFNG, IL10, CD1D

Caption: Proposed model of CD1d signaling in polarized intestinal epithelia. Results from these studies define a signal transduction pathway through surface activation of epithelial CD1d and illustrate that this pathway may serve to dampen proinflammatory signals at the level of mucosal epithelia through the autocrine actions of epithelial-cell-derived IL-10.
Paper: Ligation of intestinal epithelial CD1d induces bioactive IL-10: Critical role of the cytoplasmic tail in autocrine signaling. Sean P. Colgan, et al. Proc Natl Acad Sci U S A. 1999 Nov 23;96(24):13938-13943. PMC24169, F5
Pathway figure: Proposed model of CD1d signaling in polarized intestinal epithelia
